Candidate Homo sapiens genes, from OCR of the figure and alias matching: NPC1L1, PRKCD, SFTPB, PRPH2, SP1, SMPD1, SP3, ASAH2, BCL2L1, PECAM1, PRKCE, SPHK1, SPHK2, SRC, LYN, RPS6KC1, LCK, NRAP, TRAF2, FHL1, FHL2, FHL3, SNW1, CTNND1, ACY1

Caption: Microarray data were collected, and the network of genes encoding enzymes involved in the sphyngolipid metabolism and predicted target genes that are significantly modulated was represented. Red color corresponded to up-regulated genes in CF-TG cells compared to wt TG cells and blue color to down-regulated genes.
Paper: New Microbicidal Functions of Tracheal Glands: Defective Anti-Infectious Response to Pseudomonas aeruginosa in Cystic Fibrosis. Sonia Bastonero, et al. PLoS One. 2009;4(4):e5357. PMC2670521, F9
Pathway figure: New Microbicidal Functions of Tracheal Glands: Defective Anti-Infectious Response to Pseudomonas aeruginosa in Cystic Fibrosis
